Pseudomonas aeruginosa UCBPP-PA14 (BioModels MODEL2106110001): genome-scale metabolic model of Pseudomonas aeruginosa UCBPP-PA14
creators: Jennifer Bartell (iPau1129), Anna Blazier (iPau1129), Phillip Yen (iPau1129), Dawson Payne, Alina Renz, Laura Dunphy, Taylor Lewis, Andreas Dräger, Jason Papin

The model has 1588 reactions, 1325 metabolites and 1169 genes. Metabolites by compartment: cytosol 1113, extracellular 211, periplasm 1.

Subsystems (reactions, genes):
- Transport: 238, 272
- Exchange: 164, 0
- Fatty acid biosynthesis: 147, 20
- Glycerolipid metabolism: 90, 18
- Glycerophospholipid metabolism: 67, 23
- Purine metabolism: 62, 45
- Exchange and demand reactions: 48, 0
- Reactions with no subsystem: 47, 82
- Lipopolysaccharide biosynthesis: 41, 33
- Fatty acid metabolism: 40, 27
- Pyrimidine metabolism: 34, 29
- Arginine and proline metabolism: 29, 27
- Porphyrin and chlorophyll metabolism: 28, 33
- Glycine, serine and threonine metabolism: 21, 60
- Ubiquinone biosynthesis: 21, 16
- Cysteine and methionine metabolism: 21, 18
- Pentose phosphate pathway: 20, 21
- Oxidative phosphorylation: 19, 44
- Glycolysis / Gluconeogenesis: 18, 18
- Pyruvate metabolism: 17, 28
- Valine, leucine and isoleucine degradation: 17, 19
- Phenylalanine, tyrosine and tryptophan biosynthesis: 16, 22
- Citrate cycle (TCA cycle): 15, 26
- Butanoate metabolism: 15, 17
- Glyoxylate and dicarboxylate metabolism: 15, 20
- Folate biosynthesis: 15, 15
- Vitamin B6 metabolism: 14, 10
- Pantothenate and CoA biosynthesis: 14, 13
- Nitrogen metabolism: 13, 20
- Histidine metabolism: 13, 17
- Valine, Leucine and Isoleucine Metabolism: 13, 7
- Lysine biosynthesis: 11, 11
- Alanine, aspartate and glutamate metabolism: 11, 29
- Propanoate metabolism: 10, 16
- Nicotinate and nicotinamide metabolism: 10, 10
- Biosynthesis of siderophore group nonribosomal peptides: 10, 18
- Benzoate degradation: 10, 13
- Fructose and mannose metabolism: 10, 9
- Glycerolipid synthesis: 10, 2
- Amino sugar and nucleotide sugar metabolism: 9, 8
- Riboflavin metabolism: 9, 6
- Valine, leucine and isoleucine biosynthesis: 8, 12
- Tyrosine metabolism: 8, 17
- Glutamate metabolism: 8, 16
- Quorum sensing: 8, 9
- Terpenoid biosynthesis: 8, 5
- Phenazine biosynthesis: 8, 20
- Peptidoglycan biosynthesis: 8, 6
- Glutathione metabolism: 7, 8
- Urea cycle and metabolism of amino groups: 7, 11
- Aminoacyl-tRNA biosynthesis: 7, 9
- Methionine metabolism: 7, 7
- Sulfur metabolism: 6, 7
- Starch and sucrose metabolism: 6, 7
- Thiamine metabolism: 6, 6
- Lysine degradation: 5, 1
- Biotin metabolism: 5, 5
- Carbon Metabolism: 4, 5
- Biosynthesis of steroids: 4, 4
- One carbon pool by folate: 3, 2
- Streptomycin biosynthesis: 3, 3
- beta-Alanine metabolism: 3, 2
- Galactose metabolism: 3, 5
- Alginate synthesis: 3, 8
- Rhamnolipid synthesis: 3, 3
- Tryptophan metabolism: 3, 3
- Pentose and glucuronate interconversions: 2, 6
- Phosphonate and phosphinate metabolism: 2, 2
- Ascorbate and aldarate metabolism: 1, 4
- Benzoate degradation via CoA ligation: 1, 3
- Methane metabolism: 1, 1
- Selenoamino acid metabolism: 1, 1
- Carbohydrate Metabolism: 1, 1
- Terpenoid backbone biosynthesis: 1, 1
- Penicillin and cephalosporin biosynthesis: 1, 1
- Aminobenzoate degradation: 1, 1
- Metabolism of terpenoids and polyketides: 1, 1
- Biomass: 1, 0
- Cyanoamino acid metabolism: 1, 3

Biomass reaction P. aeruginosa PA14 biomass: 0.0001 Ubiquinol-9 + 59.81 H2O + 59.81 ATP + 0.0001 Heme + 0.56945 Putrescine + 0.0001 5-10-Methylenetetrahydrofolate + 2.5e-05 Glycogen + 0.053367 Peptidoglycan polymer (n subunits) + Protein + DNA + RNA + Lipid + 0.001 Pseudomonas aeruginosa LPS core + KDO2-lipidA => 59.81 ADP + 59.81 Phosphate + 0.69653 PPi + 59.81 H+ + Biomass